Organism: Bacillus subtilis 168
Source: SubtiWiki

Genes in order:
1. yobT (BSU_19080): unknown
2. yobS (BSU_19070): similar to transcription factor
3. yobR (BSU_19060): unknown
4. yobQ (BSU_19050): unknown
5. csaA (BSU_19040): molecular chaperone

Operon: yobT to csaA operon
